RACGAP1 (Rac GTPase activating protein 1)
Signalling relations curated in SPIKE. Organism: Homo sapiens.

Member of: RhoGAPs (family)
Upstream: AURKB activates (+) RACGAP1 by phosphorylation [Marumoto 2005, PMID 15630414]
Downstream: RACGAP1 inhibits (-) CDC42. RACGAP1 belongs to the family of GTPase-activating proteins (GAPs) that bind activated forms of Rho GTPases and stimulate GTP hydrolysis. Through this catalytic function, Rho GAPs negatively regulate Rho-mediated signals. [Narumiya 2004, PMID 15190208]
Interacts with: RAB11FIP4 [PMID 18511905]; SFN [PMID 15778465]; ECT2 (IP) [PMID 18201571]; GRB2 [PMID 12577067]; YWHAB (Y2H) [PMID 15324660, 17145710, 17353931]; YWHAG (Y2H) [PMID 15324660, 17145710, 17353931]; VAV1 (IP) [PMID 16189514]; MAP3K10 (IP) [PMID 16713569]; AURKB [PMID 18201571]; TUBA4A (IP) [PMID 16189514]; TUBG1 (IP) [PMID 16713569]; CDK1 [PMID 18201571]; PPP2CA [PMID 18201571]; RAB11FIP3 [PMID 18511905]; PRSS23 (IP) [PMID 16169070]; RND2 (IP) [PMID 16189514]; PPP2R5E (IP) [PMID 18201571]